histidine metabolism (BRENDA pathway; reactions matched in BKMS-react)

1. L-histidinol phosphate + H2O = L-histidinol + phosphate
   enzyme: histidinol-phosphatase (EC 3.1.3.15) [Saccharomyces cerevisiae S288C HIS2; Escherichia coli K-12 hisB; Arabidopsis thaliana HISN7; Bacillus subtilis subsp. subtilis str. 168 hisK]; acid phosphatase (EC 3.1.3.2) [Homo sapiens ACP7, ACP5, ACP1, ACP2, ACP3; Mus musculus Acp7, Acp5, Acp1, Acp2, Acp3; Saccharomyces cerevisiae S288C PHO3, PHO5, PHO11, PHO12, DIA3, LTP1; Escherichia coli K-12 aphA; Arabidopsis thaliana PAP10, PAP11, PAP12, PAP13, PAP15, PAP17, PAP18, PAP19, PAP20, PAP21, PAP22, PAP23]
   note: natural substrates
   ids: KEGG R03013; MetaCyc HISTIDPHOS-RXN; SABIO-RK 2863; BRENDA BR19199
2. L-histidinol phosphate + 2-oxoglutarate = 3-(imidazol-4-yl)-2-oxopropyl phosphate + L-glutamate
   enzyme: histidinol-phosphate transaminase (EC 2.6.1.9) [Saccharomyces cerevisiae S288C HIS5; Escherichia coli K-12 hisC; Arabidopsis thaliana HISN6A, HISN6B; Bacillus subtilis subsp. subtilis str. 168 hisC]
   note: natural substrates
   ids: KEGG R03243; MetaCyc HISTAMINOTRANS-RXN; SABIO-RK 3064; BRENDA BR47443
3. (S)-3-(5-oxo-4,5-dihydro-3H-imidazol-4-yl)propanoate + H2O = N-formimidoyl-L-glutamate + H+
   enzyme: imidazolonepropionase (EC 3.5.2.7) [Homo sapiens AMDHD1; Mus musculus Amdhd1; Bacillus subtilis subsp. subtilis str. 168 hutI]
   note: natural substrates
   ids: KEGG R02288; MetaCyc IMIDAZOLONEPROPIONASE-RXN; BRENDA BR19259
4. N-formimidoyl-L-aspartate + H2O = N-formyl-L-aspartate + NH3
   enzyme: formimidoylglutamate deiminase (EC 3.5.3.13); formimidoylaspartate deiminase (EC 3.5.3.5)
   note: natural substrates
   ids: KEGG R03188; MetaCyc FORMIMINOASPARTATE-DEIMINASE-RXN; BRENDA BR22729
5. 1-(5-phospho-beta-D-ribosyl)-ATP + H2O = 1-(5-phospho-beta-D-ribosyl)-AMP + diphosphate
   enzyme: phosphoribosyl-ATP diphosphatase (EC 3.6.1.31) [Saccharomyces cerevisiae S288C HIS4; Escherichia coli K-12 hisI; Arabidopsis thaliana HISN2; Bacillus subtilis subsp. subtilis str. 168 hisI]
   note: natural substrates
   ids: KEGG R04035; MetaCyc HISTPRATPHYD-RXN; BRENDA BR22771
6. 1-(5-phospho-beta-D-ribosyl)-ATP + diphosphate = ATP + 5-phospho-alpha-D-ribose 1-diphosphate
   enzyme: ATP phosphoribosyltransferase (EC 2.4.2.17) [Saccharomyces cerevisiae S288C HIS1; Escherichia coli K-12 hisG; Arabidopsis thaliana HISN1A, HISN1B; Bacillus subtilis subsp. subtilis str. 168 hisG]
   note: natural substrates
   ids: KEGG R01071; MetaCyc ATPPHOSPHORIBOSYLTRANS-RXN; BRENDA BR47479
7. (S)-3-(imidazol-5-yl)lactate + NADP+ = 3-(imidazol-5-yl)pyruvate + NADPH + H+
   enzyme: 3-(imidazol-5-yl)lactate dehydrogenase (EC 1.1.1.111)
   note: NAD+ (see R04185); natural substrates
   ids: KEGG R04186; MetaCyc IMILACTDEHYDROG-RXN; BRENDA BR29177
8. 5-formimidoyltetrahydrofolate = 5,10-methenyltetrahydrofolate + NH3
   enzyme: formimidoyltetrahydrofolate cyclodeaminase (EC 4.3.1.4) [Homo sapiens FTCD; Mus musculus Ftcd]
   note: natural substrates
   ids: KEGG R02302; MetaCyc 4.3.1.4-RXN; SABIO-RK 2264; BRENDA BR3426
9. 5-formimidoyltetrahydrofolate + L-glutamate = tetrahydrofolate + N-formimidoyl-L-glutamate
   enzyme: glutamate formimidoyltransferase (EC 2.1.2.5) [Homo sapiens FTCD; Mus musculus Ftcd; Arabidopsis thaliana FTCD-L]
   note: natural substrates
   ids: KEGG R02287; MetaCyc GLUTAMATE-FORMIMINOTRANSFERASE-RXN; SABIO-RK 2252; BRENDA BR43944,BS451911
10. 4-imidazoleacetate + NADH + H+ + O2 = 5-hydroxy-4-imidazoleacetate + NAD+ + H2O
   enzyme: imidazoleacetate 4-monooxygenase (EC 1.14.13.5)
   note: natural substrates
   ids: KEGG R04066; MetaCyc IMIDAZOLEACETATE-4-MONOOXYGENASE-RXN; BRENDA BR36766
11. D-erythro-1-(imidazol-4-yl)glycerol 3-phosphate = 3-(imidazol-4-yl)-2-oxopropyl phosphate + H2O
   enzyme: imidazoleglycerol-phosphate dehydratase (EC 4.2.1.19) [Saccharomyces cerevisiae S288C HIS3; Escherichia coli K-12 hisB; Arabidopsis thaliana HISN5A, HISN5B; Bacillus subtilis subsp. subtilis str. 168 hisB]
   note: natural substrates
   ids: KEGG R03457; MetaCyc IMIDPHOSDEHYD-RXN; BRENDA BR404
12. 3-(5-oxo-4,5-dihydro-3H-imidazol-4-yl)propanoate = urocanate + H2O
   enzyme: urocanate hydratase (EC 4.2.1.49) [Homo sapiens UROC1; Mus musculus Uroc1; Bacillus subtilis subsp. subtilis str. 168 hutU]
   note: multi-step reaction   covalent intermediate with NAD+; natural substrates, multi-step reaction
   ids: KEGG R02914; MetaCyc UROCANATE-HYDRATASE-RXN; BRENDA BR428
13. H+ + H2O + 3-(5-oxo-4,5-dihydro-3H-imidazol-4-yl)propanoate = formyl-isoglutamine
   enzyme:  (EC SPONTANEOUS); spontaneous reaction (EC 0.0.0.0)
   note: non-enzymatic; natural substrates
   ids: KEGG R04282; MetaCyc RXN-7587; BRENDA BR52887
14. 3-(5-oxo-4,5-dihydro-3H-imidazol-4-yl)propanoate + H2O = 4-oxoglutaramate + formate + NH3
   enzyme:  (EC SPONTANEOUS); spontaneous reaction (EC 0.0.0.0)
   note: multi-step reaction   non-enzymatic   incomplete reaction; natural substrates, multi-step reaction
   ids: KEGG R04283; BRENDA BR52885
15. ATP + D-ribose 5-phosphate = AMP + 5-phospho-alpha-D-ribose 1-diphosphate
   enzyme: ribose-phosphate diphosphokinase (EC 2.7.6.1) [Homo sapiens PRPS1, PRPS2, PRPS1L1; Mus musculus Prps1, Prps2; Saccharomyces cerevisiae S288C PRS1, PRS2, PRS3, PRS4, PRS5; Escherichia coli K-12 prs; Arabidopsis thaliana PRS1, PRS2, PRS3, PRS4, PRS5; Bacillus subtilis subsp. subtilis str. 168 prs]
   note: natural substrates
   ids: KEGG R01049; MetaCyc PRPPSYN-RXN; BRENDA BR47854
16. N1-[(5'-phosphoribulosyl)formimino]-5-aminoimidazole-4-carboxamido-1-beta-D-ribofuranosyl 5'-phosphate + L-glutamine = L-glutamate + D-erythro-1-(imidazol-4-yl)glycerol phosphate + 5-amino-1-(5-phospho-D-ribosyl)imidazole-4-carboxamide
   enzyme: imidazole glycerol phosphate synthase (EC 4.3.1.B2); imidazole glycerol-phosphate synthase (EC 4.3.2.10) [Saccharomyces cerevisiae S288C HIS7; Escherichia coli K-12 hisH, hisF; Arabidopsis thaliana HISN4; Bacillus subtilis subsp. subtilis str. 168 hisH, hisF];  (EC 2.4.2)
   note: two-step reaction (see R00256+R12152); natural substrates
   ids: KEGG R04558; MetaCyc GLUTAMIDOTRANS-RXN; SABIO-RK 4234; BRENDA BR51141,BR52465
17. N-(5'-Phospho-D-ribosylformimino)-5-amino-1-(5''-phospho-D-ribosyl)-4-imidazolecarboxamide = N-(5'-Phospho-D-1-ribulosylformimino)-5-amino-1-(5''-phospho-D-ribosyl)-4-imidazolecarboxamide
   enzyme: 1-(5-phosphoribosyl)-5-[(5-phosphoribosylamino)methylideneamino]imidazole-4-carboxamide isomerase (EC 5.3.1.16) [Saccharomyces cerevisiae S288C HIS6; Escherichia coli K-12 hisA; Arabidopsis thaliana HISN3; Bacillus subtilis subsp. subtilis str. 168 hisA]
   note: natural substrates
   ids: KEGG R04640; MetaCyc PRIBFAICARPISOM-RXN; SABIO-RK 4302; BRENDA BR225,BS1029
18. L-histidine + pyruvate = 3-(1H-imidazol-4-yl)-2-oxopropanoate + L-alanine
   enzyme: histidine transaminase (EC 2.6.1.38); 2-aminoadipate transaminase (EC 2.6.1.39) [Homo sapiens AADAT; Mus musculus Aadat; Saccharomyces cerevisiae S288C ARO8]; alanine-glyoxylate transaminase (EC 2.6.1.44) [Homo sapiens AGXT, AGXT2; Mus musculus Agxt, Agxt2; Saccharomyces cerevisiae S288C AGX1; Arabidopsis thaliana AGT2, AGT3, At3g08860, GGAT1, GGAT2, AGT1]; serine-pyruvate transaminase (EC 2.6.1.51) [Homo sapiens AGXT; Mus musculus Agxt; Arabidopsis thaliana AGT1]; phenylalanine(histidine) transaminase (EC 2.6.1.58); glutamine-phenylpyruvate transaminase (EC 2.6.1.64) [Homo sapiens KYAT1; Mus musculus Kyat1]
   note: natural substrates
   ids: MetaCyc RXN-7571; BRENDA BS353949
19. ATP + L-histidine + tRNAHis = AMP + diphosphate + L-histidyl-tRNAHis
   enzyme: histidine-tRNA ligase (EC 6.1.1.21) [Homo sapiens HARS1, HARS2; Mus musculus Hars1, Hars2; Saccharomyces cerevisiae S288C HTS1; Escherichia coli K-12 hisS; Arabidopsis thaliana At3g02760, At3g46100; Bacillus subtilis subsp. subtilis str. 168 hisS]
   note: natural substrates
   ids: KEGG R03655; SABIO-RK 410; BRENDA BR52
20. L-histidinol + NAD+ = L-histidinal + NADH + H+
   enzyme: no enzyme assigned; histidinol dehydrogenase (EC 1.1.1.23) [Saccharomyces cerevisiae S288C HIS4; Escherichia coli K-12 hisD; Arabidopsis thaliana HISN8; Bacillus subtilis subsp. subtilis str. 168 hisD]
   note: first step of two-step reaction (R01158, R03012+R01163)   subsequently R01163; This subreaction of |FRAME: RXN-8001| is reversible per |CITS: [8037463]|.; natural substrates
   ids: KEGG R03012; MetaCyc HISTOLDEHYD-RXN; BRENDA BS371011
21. N-formimidoyl-L-glutamate + H2O = N-formyl-L-glutamate + NH3
   enzyme: formimidoylglutamate deiminase (EC 3.5.3.13)
   note: natural substrates
   ids: KEGG R02286; MetaCyc FORMIMINOGLUTAMATE-DEIMINASE-RXN; SABIO-RK 2251; BRENDA BR22723
22. N-formimidoyl-L-glutamate + H2O = L-glutamate + formamide
   enzyme: formimidoylglutamase (EC 3.5.3.8) [Bacillus subtilis subsp. subtilis str. 168 hutG]
   note: natural substrates
   ids: KEGG R02285; MetaCyc FORMIMINOGLUTAMASE-RXN; BRENDA BR26109
23. N-formyl-L-aspartate + H2O = formate + L-aspartate
   enzyme: aspartoacylase (EC 3.5.1.15) [Homo sapiens ASPA; Mus musculus Aspa]; formylaspartate deformylase (EC 3.5.1.8)
   note: natural substrates
   ids: KEGG R00526; MetaCyc FORMYLASPARTATE-DEFORMYLASE-RXN; BRENDA BR22713
24. 1-(5-phospho-beta-D-ribosyl)-AMP + H2O = 1-(5-phospho-beta-D-ribosyl)-5-[(5-phospho-beta-D-ribosylamino)methylideneamino]imidazole-4-carboxamide
   enzyme: phosphoribosyl-AMP cyclohydrolase (EC 3.5.4.19) [Saccharomyces cerevisiae S288C HIS4; Escherichia coli K-12 hisI; Arabidopsis thaliana HISN2; Bacillus subtilis subsp. subtilis str. 168 hisI]
   note: natural substrates
   ids: KEGG R04037; MetaCyc HISTCYCLOHYD-RXN; BRENDA BR26113
25. 5,10-methenyltetrahydrofolate + H2O = 10-formyltetrahydrofolate
   enzyme: methenyltetrahydrofolate cyclohydrolase (EC 3.5.4.9) [Homo sapiens MTHFD1, MTHFD2L, MTHFD2; Mus musculus Mthfd1, Mthfd2l, Mthfd2; Saccharomyces cerevisiae S288C ADE3, MIS1; Escherichia coli K-12 folD; Arabidopsis thaliana FOLD1, FOLD2, FOLD3, FOLD4; Bacillus subtilis subsp. subtilis str. 168 folD]
   note: natural substrates
   ids: KEGG R01655; MetaCyc METHENYLTHFCYCLOHYDRO-RXN; SABIO-RK 74; BRENDA BR22746
26. H2O + formyl-isoglutamine = isoglutamine + formate
   enzyme: no enzyme assigned; spontaneous reaction (EC 0.0.0.0)
   note: natural substrates
   ids: MetaCyc RXN-7592; BRENDA BR52886
27. H2O + 4-oxoglutaramate = 2-oxoglutarate + NH3 + H+
   enzyme:  (EC SPONTANEOUS); spontaneous reaction (EC 0.0.0.0)
   note: non-enzymatic hydrolysis; natural substrates
   ids: KEGG R00270; MetaCyc RXN-7594; BRENDA BR52884
28. L-histidinal + NAD+ + H2O = L-histidine + NADH + H+
   enzyme: no enzyme assigned; histidinol dehydrogenase (EC 1.1.1.23) [Saccharomyces cerevisiae S288C HIS4; Escherichia coli K-12 hisD; Arabidopsis thaliana HISN8; Bacillus subtilis subsp. subtilis str. 168 hisD]
   note: second step of two-step reaction (R01158, R03012+R01163)   following after R03012; This subreaction of |FRAME: RXN-8001| is physiologically irreversible per |CITS: [8037463]|.; natural substrates
   ids: KEGG R01163; MetaCyc HISTALDEHYD-RXN; BRENDA BS187855
29. N-formyl-L-glutamate + H2O = formate + L-glutamate
   enzyme: N-formylglutamate deformylase (EC 3.5.1.68); formylaspartate deformylase (EC 3.5.1.8)
   note: natural substrates
   ids: KEGG R00525; MetaCyc N-FORMYLGLUTAMATE-DEFORMYLASE-RXN; BRENDA BR22707
30. L-histidine + 2-oxoglutarate = (imidazol-5-yl)pyruvate + L-glutamate
   enzyme: tryptophan transaminase (EC 2.6.1.27) [Arabidopsis thaliana ISS1, TAA1, TAR1, TAR2]; histidine transaminase (EC 2.6.1.38); 2-aminoadipate transaminase (EC 2.6.1.39) [Homo sapiens AADAT; Mus musculus Aadat; Saccharomyces cerevisiae S288C ARO8]; tyrosine transaminase (EC 2.6.1.5) [Homo sapiens TAT; Mus musculus Tat; Arabidopsis thaliana ISS1, TAT]; aromatic-amino-acid transaminase (EC 2.6.1.57) [Saccharomyces cerevisiae S288C ARO8, ARO9; Escherichia coli K-12 tyrB]; kynurenine-oxoglutarate transaminase (EC 2.6.1.7) [Homo sapiens AADAT, GOT2, KYAT1, KYAT3; Mus musculus Aadat, Got2, Kyat1, Kyat3; Saccharomyces cerevisiae S288C ARO9, BNA3]; histidinol-phosphate transaminase (EC 2.6.1.9) [Saccharomyces cerevisiae S288C HIS5; Escherichia coli K-12 hisC; Arabidopsis thaliana HISN6A, HISN6B; Bacillus subtilis subsp. subtilis str. 168 hisC]
   note: natural substrates
   ids: KEGG R01161; MetaCyc HISTTRANSAM-RXN; BRENDA BR47688
31. L-histidine = histamine + CO2
   enzyme: histidine decarboxylase (EC 4.1.1.22) [Homo sapiens HDC; Mus musculus Hdc]; phenylalanine decarboxylase (EC 4.1.1.53)
   note: natural substrates
   ids: KEGG R01167; MetaCyc HISTIDINE-DECARBOXYLASE-RXN; SABIO-RK 1405; BRENDA BR283
32. L-histidine = urocanate + NH3
   enzyme: histidine ammonia-lyase (EC 4.3.1.3) [Homo sapiens HAL; Mus musculus Hal; Bacillus subtilis subsp. subtilis str. 168 hutH]
   note: natural substrates
   ids: KEGG R01168; MetaCyc HISTIDINE-AMMONIA-LYASE-RXN; SABIO-RK 11319,1406; BRENDA BR3425
33. histamine + H2O + O2 = (imidazol-4-yl)acetaldehyde + NH3 + H2O2
   enzyme: putrescine oxidase (EC 1.4.3.10); primary-amine oxidase (EC 1.4.3.21) [Homo sapiens AOC2, AOC3, MAOA, MAOB; Mus musculus Aoc2, Aoc3, Maoa, Maob; Escherichia coli K-12 tynA; Arabidopsis thaliana At1g31672, AO1, CuAOalpha2, CuAOalpha3, CuAOgamma1, CuAOgamma2, CuAOzeta]; diamine oxidase (EC 1.4.3.22) [Homo sapiens AOC1; Mus musculus Aoc1]; monoamine oxidase (EC 1.4.3.4) [Homo sapiens MAOA, MAOB; Mus musculus Maoa, Maob]
   note: natural substrates
   ids: KEGG R02150; MetaCyc RXN-9600; SABIO-RK 2130; BRENDA BR48925
Gene names in square brackets are Swiss-Prot proteins with that EC number.